RHEA:49952: (10aS)-10,10a-dihydrophenazine-1-carboxylate = 5,10-dihydrophenazine 1-carboxylate

Left side:
- (10aS)-10,10a-dihydrophenazine-1-carboxylate: CHEBI:132003; formula C13H9N2O2, charge -1; SMILES O=C([O-])C1=CC=CC2=Nc3ccccc3N[C@@H]12
Right side:
- 5,10-dihydrophenazine 1-carboxylate [5,10-dihydrophenazine-1-carboxylate]: CHEBI:78312; formula C13H9N2O2, charge -1; SMILES O=C([O-])c1cccc2c1Nc1ccccc1N2
Reaction SMILES (left to right): [H][C@@]12NC3=C(C=CC=C3)/N=C\1C=CC=C2C(=O)[O-]>>O=C([O-])C1=CC=CC2=C1NC1=C(C=CC=C1)N2
Status: approved, chemically balanced.
Cross-references: MetaCyc RXN-17691; KEGG R11576
Comment: This reaction can occur spontaneously, no enzyme is required.

Literature: PMID:23897464
